Ortholog: galactose PTS system EIIA component
KEGG ortholog K20112
Symbol: gatA
EC: 2.7.1.204

[Reactions catalysed]
  Protein N(pi)-phospho-L-histidine + D-Galactose <=> Protein histidine + D-Galactose 6-phosphate (R11171)

[Pathways]
  Phosphotransferase system (PTS) (map02060)

[Functional classification]
  KEGG Orthology (KO) > Brite Hierarchies > Protein families: signaling and cellular processes > Transporters
  Enzymes > 2. Transferases > 2.7  Transferring phosphorus-containing groups > 2.7.1  Phosphotransferases with an alcohol group as acceptor > 2.7.1.204  protein-Npi-phosphohistidine---D-galactose phosphotransferase
  Transporters > Phosphotransferase system (PTS) > Enzyme II > Galactose-specific II component

[Cross-references]
  COG: COG1762
  GO: 0008982
  TC: 4.A.5

[References]
  Zeng L et al. Two gene clusters coordinate galactose and lactose metabolism in Streptococcus gordonii. Appl Environ Microbiol 78:5597-605 (2012) doi:10.1128/AEM.01393-12
  Zeng L et al. A galactose-specific sugar: phosphotransferase permease is prevalent in the non-core genome of Streptococcus mutans. Mol Oral Microbiol 28:292-301 (2013) doi:10.1111/omi.12025
